Mir219a-2 (MGI:MGI:3618754)
GO-CAM causal activity model. Organism: Mus musculus.

Annotated activities:
- Mir219a-2 acts causally upstream of or within regulation of myelination [PMID 20223197]
- Mir219a-2 acts causally upstream of or within cellular response to leukemia inhibitory factor [PMID 20439489]
- Mir219a-2 acts causally upstream of or within cellular response to growth factor stimulus [PMID 20223197]
- Mir219a-2 acts causally upstream of or within positive regulation of oligodendrocyte differentiation [PMID 20223197]
- Mir219a-2 acts causally upstream of or within negative regulation of gene expression [PMID 20223197]
- Mir219a-2 acts causally upstream of or within negative regulation of cell population proliferation [PMID 20223197]
Other statements:
- Mir219a-2 (part of RISC complex) [PMID 23185045]